Curated chemical-gene interactions, Comparative Toxicogenomics Database
Organism: Cricetulus griseus

The compound results in increased expression of protein:
- RB1 (PMID 14653808)

Compound: bisindolylmaleimide I (MeSH C070515)
